Reaction: (2R)-2-hydroxy-2-(indol-3-yl)acetate (MNXM1364439) + H2O2 (MNXM732620) = (indol-3-yl)acetate (MNXM383) + O2 (MNXM735438) + H2O (WATER)
Mass and charge balanced.

The same reaction in each source database:
- MetaCyc: (indol-3-yl)acetate + dioxygen + H2O => (2R)-2-hydroxy-2-(indol-3-yl)acetate + hydrogen peroxide

Names: tryptophan 2'-dioxygenase
EC numbers: 1.13.99.3 (tryptophan 2'-dioxygenase)
Source identifiers: MetaCyc RXN-5421
MetaNetX MNXR121799
